Reaction catalysed:
- nicotinamide + S-adenosyl-L-methionine = 1-methylnicotinamide + S-adenosyl-L-homocysteine
Rhea reactions: nicotinamide + S-adenosyl-L-methionine = 1-methylnicotinamide + S-adenosyl-L-homocysteine (RHEA:23884)
Pathways recorded on its proteins:
- Cofactor metabolism (3)
- Amino-acid degradation (3)

Swiss-Prot proteins (4 in 4 organisms):
- Caenorhabditis elegans: anmt-1 (P34254)
- Homo sapiens (Human): NNMT (P40261)
- Mus musculus (Mouse): Nnmt (O55239)
- Sus scrofa (Pig): NNMT (Q06AV1)

This is EC 2.1.1.1, nicotinamide N-methyltransferase.
Class: Transferases (EC 2.-.-.-) > Transferring one-carbon groups (EC 2.1.-.-) > Methyltransferases (EC 2.1.1.-)
